Schematic diagram of the endothelial regulation of neural damage after treatment with KA
Intercellular Signaling Pathway among Endothelia, Astrocytes and Neurons in Excitatory Neuronal Damage. Takako Takemiya, et al. Int J Mol Sci. 2013 Apr;14(4):8345-8357. PMC3645746, F6

Candidate Homo sapiens genes, from OCR of the figure and alias matching: GRIN1, GRIN3A, GRIN3B, GRIN2D, GRIN2A, GRIN2C, IRF6, GRIN2B, ATP5IF1
